MNXR115643: reaction in the MetaNetX namespace

Reaction: [(2-Glc)-Gro-P]n-Gro-P-ManNAc-GlcNAc-PP-undecaprenol + 2-O-D-alanyl-1-O-phosphatidylglycerol = a polyisoprenyl-major wall teichoic acid (B. subtilis 168) + phosphatidylglycerol 12:0
Not balanced or not checked.
EC numbers: 2.3.1.M32

The same reaction in each source database:
- MetaCyc 6.3.2.16-RXN: 2-O-D-alanyl-1-O-phosphatidylglycerol + [(2-Glc)-Gro-P]n-Gro-P-ManNAc-GlcNAc-PP-undecaprenol => a phosphatidylglycerol + a polyisoprenyl-major wall teichoic acid (B. subtilis 168)
